Spermidine biosynthesis in Photorhabdus laumondii subsp. laumondii (strain DSM 15139 / CIP 105565 / TT01) (Photorhabdus luminescens subsp. laumondii)

Class: Amine and polyamine biosynthesis

Sub-pathway: spermidine from putrescine
Step 1 of 1: Polyamine aminopropyltransferase, gene speE (plu0843), UniProt Q7N892, EC 2.5.1.16
  S-adenosyl 3-(methylsulfanyl)propylamine + putrescine = S-methyl-5'-thioadenosine + spermidine + H(+) [RHEA:12721]
  Location: Cytoplasm
  Function: Catalyzes the irreversible transfer of a propylamine group from the amino donor S-adenosylmethioninamine (decarboxy-AdoMet) to putrescine (1,4-diaminobutane) to yield spermidine.
  Evidence for the pathway: by sequence model
